NOVA2 (Homo sapiens): relations recorded in Comparative Toxicogenomics Database
Pathway Commons computed the links between genes from records about chemicals. Many just mean that two genes share a chemical or a treatment in the cited papers.

NOVA2 has its expression controlled by FGF2 [PMID 37664457].
NOVA2 is affected by 17beta-estradiol [PMID 31614463]; 2,3,7,8-tetrachlorodibenzodioxine [PMID 21296121]; Aflatoxin B2 alpha [PMID 30157460]; Resveratrol [PMID 23557933]; S-(1,2-dichlorovinyl)-L-cysteine [PMID 35811015]; aflatoxin B1 [PMID 30157460]; aldehyde [PMID 25014914]; atrazine [PMID 22378314]; benzo[a]pyrene [PMID 22316170, 27901495]; butanal [PMID 26079696]; doxorubicin [PMID 29803840]; lipopolysaccharide [PMID 35811015]; methylmercury chloride [PMID 28001369]; niclosamide [PMID 36318118]; pentanal [PMID 26079696]; phenylmercury acetate [PMID 26272509]; propanal [PMID 26079696]; ribonucleotide; trichostatin A [PMID 15901671, 26272509].